Organism: Mycobacterium leprae (strain Br4923)

Member: Fructose-1,6-bisphosphatase class 2, gene glpX (MLBr01946), UniProt B8ZSG6, EC 3.1.3.11
  beta-D-fructose 1,6-bisphosphate + H2O = beta-D-fructose 6-phosphate + phosphate [RHEA:11064]
  Cofactors: Mn(2+)
  Location: Cytoplasm
Member: Phosphoenolpyruvate carboxykinase [GTP], gene pckG (MLBr02624), UniProt B8ZTI5, EC 4.1.1.32
  oxaloacetate + GTP = phosphoenolpyruvate + GDP + CO2 [RHEA:10388]
  Cofactors: Mn(2+)
  Location: Cytoplasm
  Function: Catalyzes the conversion of oxaloacetate (OAA) to phosphoenolpyruvate (PEP), the rate-limiting step in the metabolic pathway that produces glucose from lactate and other precursors derived from the citric acid cycle.
  Evidence for the pathway: by sequence model
Member: Glucose-6-phosphate isomerase, gene pgi (MLBr00150), UniProt B8ZTZ5, EC 5.3.1.9
  alpha-D-glucose 6-phosphate = beta-D-fructose 6-phosphate [RHEA:11816]
  Location: Cytoplasm
  Function: Catalyzes the reversible isomerization of glucose-6-phosphate to fructose-6-phosphate.
  Evidence for the pathway: by sequence model

Pathway: gluconeogenesis (carbohydrate biosynthesis) in Mycobacterium leprae (strain Br4923).
